Regulon: KNAT1 regulon
Species: Arabidopsis thaliana
Database: ATRM (Arabidopsis Transcriptional Regulatory Map)
Regulator gene: AT4G08150, homeobox knotted-like protein

Activated targets (2):
- KNAT1 (AT4G08150), homeobox knotted-like protein: PMID 17873098
- LOB (AT5G63090), Lateral organ boundaries (LOB) domain family protein: PMID 17557810

Repressed targets (1):
- GA20OX1 (AT4G25420), 2-oxoglutarate (2OG) and Fe(II)-dependent oxygenase superfamily protein: PMID 12372247, 17461792
